Ortholog: PadR family transcriptional regulator, regulator of vanillate utilization
KEGG ortholog K26740
Symbol: vanR

## Functional classification
* KEGG Orthology (KO) > Brite Hierarchies > Protein families: genetic information processing > Transcription factors
* Transcription factors > Prokaryotic type > Helix-turn-helix > PadR family

## Cross-references
* COG: COG1695

## References
* Morabbi Heravi K et al. Transcriptional regulation of the vanillate utilization genes (vanABK Operon) of Corynebacterium glutamicum by VanR, a PadR-like repressor. J Bacteriol 197:959-72 (2015) PMID:25535273
